RHEA:59256: Fe(III)-enterobactin + H2O = Fe(III)-[N-(2,3-dihydroxybenzoyl)-L-serine]3 + H(+)

Participants:
- Fe(III)-enterobactin [ferrienterobactin(3−)]: CHEBI:28199; formula C30H21FeN3O15, charge -3; SMILES O=C1N[C@H]2COC(=O)[C@@H]3COC(=O)[C@H](COC2=O)NC(=O)c2cccc4c2O[Fe-3]25(Oc6cccc1c6O2)(Oc1cccc(c1O5)C(=O)N3)O4
- H2O [water]: CHEBI:15377; formula H2O, charge 0; SMILES O
- Fe(III)-[N-(2,3-dihydroxybenzoyl)-L-serine]3: CHEBI:143011; formula C30H22FeN3O16, charge -4; SMILES O=C1N[C@H](C(=O)[O-])COC(=O)[C@@H]2COC(=O)[C@H](CO)NC(=O)c3cccc4c3O[Fe-3]35(Oc6cccc1c6O3)(O4)Oc1cccc(c1O5)C(=O)N2
- H(+) [hydron]: CHEBI:15378; formula H, charge 1; SMILES [H+]
Reaction SMILES (left to right): [H][C@]12COC(=O)[C@]3([H])COC(=O)[C@]([H])(COC1=O)NC(=O)C1=C4O[Fe-3]56(OC7=CC=CC(=C7O5)C(=O)N2)(OC2=CC=CC(=C2O6)C(=O)N3)OC4=CC=C1.[H]O[H]>>O=C1N[C@H](C(=O)[O-])COC(=O)[C@@H]2COC(=O)[C@H](CO)NC(=O)C3=C4O[Fe-3]56(OC7=CC=CC1=C7O5)(OC4=CC=C3)OC1=CC=CC(=C1O6)C(=O)N2.[H+]
Status: approved, chemically balanced.
Cross-references: EcoCyc RXN0-6938; MetaCyc RXN0-6938
Comment: RHEA:59256 part of RHEA:30111

Enzymes curated in Swiss-Prot (5 proteins, 5 organisms):
- Escherichia coli (strain K12): fes, Iron(III) enterobactin esterase (P13039; physiological direction left-to-right; experimental; PMID:8148617)
- Pseudomonas aeruginosa (strain ATCC 15692 / DSM 22644 / CIP 104116 / JCM 14847 / LMG 12228 / 1C / PRS 101 / PAO1): pfeE, Iron(III) enterobactin esterase (Q9I0F2; physiological direction left-to-right; experimental; PMID:30086222)
- Dickeya dadantii (strain 3937) (Erwinia chrysanthemi (strain 3937)): fes, Iron(III) enterobactin esterase (O51900; physiological direction left-to-right; by similarity)
- Escherichia coli O6:H1 (strain CFT073 / ATCC 700928 / UPEC): fes, Iron(III) enterobactin esterase (A0A0H2V760; physiological direction left-to-right; by similarity)
- Yersinia enterocolitica: fes, Iron(III) enterobactin esterase (Q56855; physiological direction left-to-right; by similarity)

Literature: PMID:1534808, PMID:3040679, PMID:4330269, PMID:150859, PMID:8148617, PMID:30086222
